A pathway curated in 138 organisms.

Members:
- Pectin degradation protein KdgF, 1 protein
- Pectate disaccharide-lyase (EC 4.2.2.9), 1 protein: [(1->4)-alpha-D-galacturonosyl](n) = 4-(4-deoxy-alpha-D-galact-4-enuronosyl)-D-galacturonate + [(1->4)-alpha-D-galacturonosyl](n-2)
- Pectate lyase A (EC 4.2.2.2, 4.2.2.10), 1 protein: Eliminative cleavage of (1->4)-alpha-D-galacturonan to give oligosaccharides with 4-deoxy-alpha-D-galact-4-enuronosyl groups at their non-reducing ends.; Eliminative cleavage of (1->4)-alpha-D-galacturonan methyl ester to give oligosaccharides with 4-deoxy-6-O-methyl-alpha-D-galact-4-enuronosyl groups at their non-reducing ends.
- Pectate lyase B (EC 4.2.2.2, 4.2.2.10), 1 protein: Eliminative cleavage of (1->4)-alpha-D-galacturonan to give oligosaccharides with 4-deoxy-alpha-D-galact-4-enuronosyl groups at their non-reducing ends.; Eliminative cleavage of (1->4)-alpha-D-galacturonan methyl ester to give oligosaccharides with 4-deoxy-6-O-methyl-alpha-D-galact-4-enuronosyl groups at their non-reducing ends.

Sub-pathway: 2-dehydro-3-deoxy-D-gluconate from pectin
Step 1 of 5:
- Pectinesterase (EC 3.1.1.11), 11 proteins: [(1->4)-alpha-D-galacturonosyl methyl ester](n) + n H2O = [(1->4)-alpha-D-galacturonosyl](n) + n methanol + n H(+)
- Probable pectinesterase A (EC 3.1.1.11), 6 proteins: [(1->4)-alpha-D-galacturonosyl methyl ester](n) + n H2O = [(1->4)-alpha-D-galacturonosyl](n) + n methanol + n H(+)
- Pectinesterase 1 (EC 3.1.1.11), 4 proteins: [(1->4)-alpha-D-galacturonosyl methyl ester](n) + n H2O = [(1->4)-alpha-D-galacturonosyl](n) + n methanol + n H(+)
- Pectinesterase 2 (EC 3.1.1.11), 3 proteins: [(1->4)-alpha-D-galacturonosyl methyl ester](n) + n H2O = [(1->4)-alpha-D-galacturonosyl](n) + n methanol + n H(+)
- Pectinesterase A (EC 3.1.1.11), 3 proteins: [(1->4)-alpha-D-galacturonosyl methyl ester](n) + n H2O = [(1->4)-alpha-D-galacturonosyl](n) + n methanol + n H(+)
- Pectinesterase 3 (EC 3.1.1.11), 3 proteins: [(1->4)-alpha-D-galacturonosyl methyl ester](n) + n H2O = [(1->4)-alpha-D-galacturonosyl](n) + n methanol + n H(+)
- Pectinesterase/pectinesterase inhibitor (EC 3.1.1.11), 3 proteins: [(1->4)-alpha-D-galacturonosyl methyl ester](n) + n H2O = [(1->4)-alpha-D-galacturonosyl](n) + n methanol + n H(+)
- Pectinesterase B (EC 3.1.1.11), 2 proteins: [(1->4)-alpha-D-galacturonosyl methyl ester](n) + n H2O = [(1->4)-alpha-D-galacturonosyl](n) + n methanol + n H(+)
- Putative pectinesterase 10 (EC 3.1.1.11), 1 protein: [(1->4)-alpha-D-galacturonosyl methyl ester](n) + n H2O = [(1->4)-alpha-D-galacturonosyl](n) + n methanol + n H(+)
- Putative pectinesterase 11 (EC 3.1.1.11), 1 protein: [(1->4)-alpha-D-galacturonosyl methyl ester](n) + n H2O = [(1->4)-alpha-D-galacturonosyl](n) + n methanol + n H(+)
- Probable pectinesterase/pectinesterase inhibitor 12 (EC 3.1.1.11), 1 protein: [(1->4)-alpha-D-galacturonosyl methyl ester](n) + n H2O = [(1->4)-alpha-D-galacturonosyl](n) + n methanol + n H(+)
- Probable pectinesterase/pectinesterase inhibitor 13 (EC 3.1.1.11), 1 protein: [(1->4)-alpha-D-galacturonosyl methyl ester](n) + n H2O = [(1->4)-alpha-D-galacturonosyl](n) + n methanol + n H(+)
- Putative pectinesterase 14 (EC 3.1.1.11), 1 protein: [(1->4)-alpha-D-galacturonosyl methyl ester](n) + n H2O = [(1->4)-alpha-D-galacturonosyl](n) + n methanol + n H(+)
- Probable pectinesterase 15 (EC 3.1.1.11), 1 protein: [(1->4)-alpha-D-galacturonosyl methyl ester](n) + n H2O = [(1->4)-alpha-D-galacturonosyl](n) + n methanol + n H(+)
- Probable pectinesterase/pectinesterase inhibitor 16 (EC 3.1.1.11), 1 protein: [(1->4)-alpha-D-galacturonosyl methyl ester](n) + n H2O = [(1->4)-alpha-D-galacturonosyl](n) + n methanol + n H(+)
- Probable pectinesterase/pectinesterase inhibitor 17 (EC 3.1.1.11), 1 protein: [(1->4)-alpha-D-galacturonosyl methyl ester](n) + n H2O = [(1->4)-alpha-D-galacturonosyl](n) + n methanol + n H(+)
- Pectinesterase/pectinesterase inhibitor 18 (EC 3.1.1.11, 3.2.2.22), 1 protein: [(1->4)-alpha-D-galacturonosyl methyl ester](n) + n H2O = [(1->4)-alpha-D-galacturonosyl](n) + n methanol + n H(+); Endohydrolysis of the N-glycosidic bond at one specific adenosine on the 28S rRNA.
- Probable pectinesterase/pectinesterase inhibitor 19 (EC 3.1.1.11), 1 protein: [(1->4)-alpha-D-galacturonosyl methyl ester](n) + n H2O = [(1->4)-alpha-D-galacturonosyl](n) + n methanol + n H(+)
- Probable pectinesterase/pectinesterase inhibitor 20 (EC 3.1.1.11), 1 protein: [(1->4)-alpha-D-galacturonosyl methyl ester](n) + n H2O = [(1->4)-alpha-D-galacturonosyl](n) + n methanol + n H(+)
- Probable pectinesterase/pectinesterase inhibitor 21 (EC 3.1.1.11), 1 protein: [(1->4)-alpha-D-galacturonosyl methyl ester](n) + n H2O = [(1->4)-alpha-D-galacturonosyl](n) + n methanol + n H(+)
- Putative pectinesterase/pectinesterase inhibitor 22 (EC 3.1.1.11), 1 protein: [(1->4)-alpha-D-galacturonosyl methyl ester](n) + n H2O = [(1->4)-alpha-D-galacturonosyl](n) + n methanol + n H(+)
- Probable pectinesterase/pectinesterase inhibitor 23 (EC 3.1.1.11), 1 protein: [(1->4)-alpha-D-galacturonosyl methyl ester](n) + n H2O = [(1->4)-alpha-D-galacturonosyl](n) + n methanol + n H(+)
- Putative pectinesterase/pectinesterase inhibitor 24 (EC 3.1.1.11), 1 protein: [(1->4)-alpha-D-galacturonosyl methyl ester](n) + n H2O = [(1->4)-alpha-D-galacturonosyl](n) + n methanol + n H(+)
- Probable pectinesterase/pectinesterase inhibitor 25 (EC 3.1.1.11), 1 protein: [(1->4)-alpha-D-galacturonosyl methyl ester](n) + n H2O = [(1->4)-alpha-D-galacturonosyl](n) + n methanol + n H(+)
- Putative pectinesterase/pectinesterase inhibitor 26 (EC 3.1.1.11), 1 protein: [(1->4)-alpha-D-galacturonosyl methyl ester](n) + n H2O = [(1->4)-alpha-D-galacturonosyl](n) + n methanol + n H(+)
- Putative pectinesterase/pectinesterase inhibitor 28 (EC 3.1.1.11), 1 protein: [(1->4)-alpha-D-galacturonosyl methyl ester](n) + n H2O = [(1->4)-alpha-D-galacturonosyl](n) + n methanol + n H(+)
- Probable pectinesterase 29 (EC 3.1.1.11), 1 protein: [(1->4)-alpha-D-galacturonosyl methyl ester](n) + n H2O = [(1->4)-alpha-D-galacturonosyl](n) + n methanol + n H(+)
- Pectinesterase/pectinesterase inhibitor 3 (EC 3.1.1.11), 1 protein: [(1->4)-alpha-D-galacturonosyl methyl ester](n) + n H2O = [(1->4)-alpha-D-galacturonosyl](n) + n methanol + n H(+)
- Probable pectinesterase 30 (EC 3.1.1.11), 1 protein: [(1->4)-alpha-D-galacturonosyl methyl ester](n) + n H2O = [(1->4)-alpha-D-galacturonosyl](n) + n methanol + n H(+)
- Pectinesterase 31 (EC 3.1.1.11), 1 protein: [(1->4)-alpha-D-galacturonosyl methyl ester](n) + n H2O = [(1->4)-alpha-D-galacturonosyl](n) + n methanol + n H(+)
- Probable pectinesterase/pectinesterase inhibitor 32 (EC 3.1.1.11), 1 protein: [(1->4)-alpha-D-galacturonosyl methyl ester](n) + n H2O = [(1->4)-alpha-D-galacturonosyl](n) + n methanol + n H(+)
- Probable pectinesterase/pectinesterase inhibitor 33 (EC 3.1.1.11), 1 protein: [(1->4)-alpha-D-galacturonosyl methyl ester](n) + n H2O = [(1->4)-alpha-D-galacturonosyl](n) + n methanol + n H(+)
- Probable pectinesterase/pectinesterase inhibitor 34 (EC 3.1.1.11), 1 protein: [(1->4)-alpha-D-galacturonosyl methyl ester](n) + n H2O = [(1->4)-alpha-D-galacturonosyl](n) + n methanol + n H(+)
- Probable pectinesterase/pectinesterase inhibitor 35 (EC 3.1.1.11), 1 protein: [(1->4)-alpha-D-galacturonosyl methyl ester](n) + n H2O = [(1->4)-alpha-D-galacturonosyl](n) + n methanol + n H(+)
- Probable pectinesterase/pectinesterase inhibitor 36 (EC 3.1.1.11), 1 protein: [(1->4)-alpha-D-galacturonosyl methyl ester](n) + n H2O = [(1->4)-alpha-D-galacturonosyl](n) + n methanol + n H(+)
- Putative pectinesterase/pectinesterase inhibitor 38 (EC 3.1.1.11), 1 protein: [(1->4)-alpha-D-galacturonosyl methyl ester](n) + n H2O = [(1->4)-alpha-D-galacturonosyl](n) + n methanol + n H(+)
- Probable pectinesterase/pectinesterase inhibitor 39 (EC 3.1.1.11), 1 protein: [(1->4)-alpha-D-galacturonosyl methyl ester](n) + n H2O = [(1->4)-alpha-D-galacturonosyl](n) + n methanol + n H(+)
- Pectinesterase 4 (EC 3.1.1.11), 1 protein: [(1->4)-alpha-D-galacturonosyl methyl ester](n) + n H2O = [(1->4)-alpha-D-galacturonosyl](n) + n methanol + n H(+)
- Probable pectinesterase/pectinesterase inhibitor 40 (EC 3.1.1.11), 1 protein: [(1->4)-alpha-D-galacturonosyl methyl ester](n) + n H2O = [(1->4)-alpha-D-galacturonosyl](n) + n methanol + n H(+)
- Probable pectinesterase/pectinesterase inhibitor 41 (EC 3.1.1.11), 1 protein: [(1->4)-alpha-D-galacturonosyl methyl ester](n) + n H2O = [(1->4)-alpha-D-galacturonosyl](n) + n methanol + n H(+)
- Probable pectinesterase/pectinesterase inhibitor 42 (EC 3.1.1.11), 1 protein: [(1->4)-alpha-D-galacturonosyl methyl ester](n) + n H2O = [(1->4)-alpha-D-galacturonosyl](n) + n methanol + n H(+)
- Putative pectinesterase/pectinesterase inhibitor 43 (EC 3.1.1.11), 1 protein: [(1->4)-alpha-D-galacturonosyl methyl ester](n) + n H2O = [(1->4)-alpha-D-galacturonosyl](n) + n methanol + n H(+)
- Probable pectinesterase/pectinesterase inhibitor 44 (EC 3.1.1.11), 1 protein: [(1->4)-alpha-D-galacturonosyl methyl ester](n) + n H2O = [(1->4)-alpha-D-galacturonosyl](n) + n methanol + n H(+)
- Putative pectinesterase/pectinesterase inhibitor 45 (EC 3.1.1.11), 1 protein: [(1->4)-alpha-D-galacturonosyl methyl ester](n) + n H2O = [(1->4)-alpha-D-galacturonosyl](n) + n methanol + n H(+)
- Probable pectinesterase/pectinesterase inhibitor 46 (EC 3.1.1.11), 1 protein: [(1->4)-alpha-D-galacturonosyl methyl ester](n) + n H2O = [(1->4)-alpha-D-galacturonosyl](n) + n methanol + n H(+)
- Probable pectinesterase/pectinesterase inhibitor 47 (EC 3.1.1.11), 1 protein: [(1->4)-alpha-D-galacturonosyl methyl ester](n) + n H2O = [(1->4)-alpha-D-galacturonosyl](n) + n methanol + n H(+)
- Probable pectinesterase 48 (EC 3.1.1.11), 1 protein: [(1->4)-alpha-D-galacturonosyl methyl ester](n) + n H2O = [(1->4)-alpha-D-galacturonosyl](n) + n methanol + n H(+)
- Probable pectinesterase 49 (EC 3.1.1.11), 1 protein: [(1->4)-alpha-D-galacturonosyl methyl ester](n) + n H2O = [(1->4)-alpha-D-galacturonosyl](n) + n methanol + n H(+)
- Pectinesterase 5 (EC 3.1.1.11), 1 protein: [(1->4)-alpha-D-galacturonosyl methyl ester](n) + n H2O = [(1->4)-alpha-D-galacturonosyl](n) + n methanol + n H(+)
- Probable pectinesterase 50 (EC 3.1.1.11), 1 protein: [(1->4)-alpha-D-galacturonosyl methyl ester](n) + n H2O = [(1->4)-alpha-D-galacturonosyl](n) + n methanol + n H(+)
- Probable pectinesterase/pectinesterase inhibitor 51 (EC 3.1.1.11), 1 protein: [(1->4)-alpha-D-galacturonosyl methyl ester](n) + n H2O = [(1->4)-alpha-D-galacturonosyl](n) + n methanol + n H(+)
- Putative pectinesterase 52 (EC 3.1.1.11), 1 protein: [(1->4)-alpha-D-galacturonosyl methyl ester](n) + n H2O = [(1->4)-alpha-D-galacturonosyl](n) + n methanol + n H(+)
- Probable pectinesterase 53 (EC 3.1.1.11), 1 protein: [(1->4)-alpha-D-galacturonosyl methyl ester](n) + n H2O = [(1->4)-alpha-D-galacturonosyl](n) + n methanol + n H(+)
- Probable pectinesterase/pectinesterase inhibitor 54 (EC 3.1.1.11), 1 protein: [(1->4)-alpha-D-galacturonosyl methyl ester](n) + n H2O = [(1->4)-alpha-D-galacturonosyl](n) + n methanol + n H(+)
- Probable pectinesterase 55 (EC 3.1.1.11), 1 protein: [(1->4)-alpha-D-galacturonosyl methyl ester](n) + n H2O = [(1->4)-alpha-D-galacturonosyl](n) + n methanol + n H(+)
- Probable pectinesterase 56 (EC 3.1.1.11), 1 protein: [(1->4)-alpha-D-galacturonosyl methyl ester](n) + n H2O = [(1->4)-alpha-D-galacturonosyl](n) + n methanol + n H(+)
- Putative pectinesterase 57 (EC 3.1.1.11), 1 protein: [(1->4)-alpha-D-galacturonosyl methyl ester](n) + n H2O = [(1->4)-alpha-D-galacturonosyl](n) + n methanol + n H(+)
- Probable pectinesterase/pectinesterase inhibitor 58 (EC 3.1.1.11), 1 protein: [(1->4)-alpha-D-galacturonosyl methyl ester](n) + n H2O = [(1->4)-alpha-D-galacturonosyl](n) + n methanol + n H(+)
- Probable pectinesterase/pectinesterase inhibitor 59 (EC 3.1.1.11), 1 protein: [(1->4)-alpha-D-galacturonosyl methyl ester](n) + n H2O = [(1->4)-alpha-D-galacturonosyl](n) + n methanol + n H(+)
- Probable pectinesterase/pectinesterase inhibitor 6 (EC 3.1.1.11), 1 protein: [(1->4)-alpha-D-galacturonosyl methyl ester](n) + n H2O = [(1->4)-alpha-D-galacturonosyl](n) + n methanol + n H(+)
- Probable pectinesterase/pectinesterase inhibitor 60 (EC 3.1.1.11), 1 protein: [(1->4)-alpha-D-galacturonosyl methyl ester](n) + n H2O = [(1->4)-alpha-D-galacturonosyl](n) + n methanol + n H(+)
- Probable pectinesterase/pectinesterase inhibitor 61 (EC 3.1.1.11), 1 protein: [(1->4)-alpha-D-galacturonosyl methyl ester](n) + n H2O = [(1->4)-alpha-D-galacturonosyl](n) + n methanol + n H(+)
- Putative pectinesterase 63 (EC 3.1.1.11), 1 protein: [(1->4)-alpha-D-galacturonosyl methyl ester](n) + n H2O = [(1->4)-alpha-D-galacturonosyl](n) + n methanol + n H(+)
- Probable pectinesterase/pectinesterase inhibitor 64 (EC 3.1.1.11), 1 protein: [(1->4)-alpha-D-galacturonosyl methyl ester](n) + n H2O = [(1->4)-alpha-D-galacturonosyl](n) + n methanol + n H(+)
- Probable pectinesterase 66 (EC 3.1.1.11), 1 protein: [(1->4)-alpha-D-galacturonosyl methyl ester](n) + n H2O = [(1->4)-alpha-D-galacturonosyl](n) + n methanol + n H(+)
- Probable pectinesterase 67 (EC 3.1.1.11), 1 protein: [(1->4)-alpha-D-galacturonosyl methyl ester](n) + n H2O = [(1->4)-alpha-D-galacturonosyl](n) + n methanol + n H(+)
- Probable pectinesterase 68 (EC 3.1.1.11), 1 protein: [(1->4)-alpha-D-galacturonosyl methyl ester](n) + n H2O = [(1->4)-alpha-D-galacturonosyl](n) + n methanol + n H(+)
- Probable pectinesterase/pectinesterase inhibitor 7 (EC 3.1.1.11), 1 protein: [(1->4)-alpha-D-galacturonosyl methyl ester](n) + n H2O = [(1->4)-alpha-D-galacturonosyl](n) + n methanol + n H(+)
- Probable pectinesterase 8 (EC 3.1.1.11), 1 protein: [(1->4)-alpha-D-galacturonosyl methyl ester](n) + n H2O = [(1->4)-alpha-D-galacturonosyl](n) + n methanol + n H(+)
- Pectinesterase PPME1 (EC 3.1.1.11), 1 protein: [(1->4)-alpha-D-galacturonosyl methyl ester](n) + n H2O = [(1->4)-alpha-D-galacturonosyl](n) + n methanol + n H(+)
- Pectinesterase QRT1 (EC 3.1.1.11), 1 protein: [(1->4)-alpha-D-galacturonosyl methyl ester](n) + n H2O = [(1->4)-alpha-D-galacturonosyl](n) + n methanol + n H(+)
- Probable pectinesterase/pectinesterase inhibitor VGDH2 (EC 3.1.1.11), 1 protein: [(1->4)-alpha-D-galacturonosyl methyl ester](n) + n H2O = [(1->4)-alpha-D-galacturonosyl](n) + n methanol + n H(+)
- Pectinesterase 2.1 (EC 3.1.1.11), 1 protein: [(1->4)-alpha-D-galacturonosyl methyl ester](n) + n H2O = [(1->4)-alpha-D-galacturonosyl](n) + n methanol + n H(+)
- Pectinesterase 2.2 (EC 3.1.1.11), 1 protein: [(1->4)-alpha-D-galacturonosyl methyl ester](n) + n H2O = [(1->4)-alpha-D-galacturonosyl](n) + n methanol + n H(+)
- Pectinesterase/pectinesterase inhibitor U1 (EC 3.1.1.11), 1 protein: [(1->4)-alpha-D-galacturonosyl methyl ester](n) + n H2O = [(1->4)-alpha-D-galacturonosyl](n) + n methanol + n H(+)
- Probable pectinesterase/pectinesterase inhibitor (EC 3.1.1.11), 1 protein: [(1->4)-alpha-D-galacturonosyl methyl ester](n) + n H2O = [(1->4)-alpha-D-galacturonosyl](n) + n methanol + n H(+)
- Pectinesterase/pectinesterase inhibitor PPE8B (EC 3.1.1.11), 1 protein: [(1->4)-alpha-D-galacturonosyl methyl ester](n) + n H2O = [(1->4)-alpha-D-galacturonosyl](n) + n methanol + n H(+)
Step 2 of 5:
- Pectate lyase (EC 4.2.2.2), 9 proteins: Eliminative cleavage of (1->4)-alpha-D-galacturonan to give oligosaccharides with 4-deoxy-alpha-D-galact-4-enuronosyl groups at their non-reducing ends.
- Pectate lyase 1 (EC 4.2.2.2), 8 proteins: Eliminative cleavage of (1->4)-alpha-D-galacturonan to give oligosaccharides with 4-deoxy-alpha-D-galact-4-enuronosyl groups at their non-reducing ends.
- Pectate lyase 3 (EC 4.2.2.2), 4 proteins: Eliminative cleavage of (1->4)-alpha-D-galacturonan to give oligosaccharides with 4-deoxy-alpha-D-galact-4-enuronosyl groups at their non-reducing ends.
- Pectate lyase E (EC 4.2.2.2), 3 proteins: Eliminative cleavage of (1->4)-alpha-D-galacturonan to give oligosaccharides with 4-deoxy-alpha-D-galact-4-enuronosyl groups at their non-reducing ends.
- Pectate lyase 2 (EC 4.2.2.2), 3 proteins: Eliminative cleavage of (1->4)-alpha-D-galacturonan to give oligosaccharides with 4-deoxy-alpha-D-galact-4-enuronosyl groups at their non-reducing ends.
- Pectate lyase A (EC 4.2.2.2), 2 proteins: Eliminative cleavage of (1->4)-alpha-D-galacturonan to give oligosaccharides with 4-deoxy-alpha-D-galact-4-enuronosyl groups at their non-reducing ends.
- Pectate lyase L (EC 4.2.2.2), 2 proteins: Eliminative cleavage of (1->4)-alpha-D-galacturonan to give oligosaccharides with 4-deoxy-alpha-D-galact-4-enuronosyl groups at their non-reducing ends.
- Pectate lyase C (EC 4.2.2.2, 4.2.2.10), 2 proteins: Eliminative cleavage of (1->4)-alpha-D-galacturonan to give oligosaccharides with 4-deoxy-alpha-D-galact-4-enuronosyl groups at their non-reducing ends.; Eliminative cleavage of (1->4)-alpha-D-galacturonan methyl ester to give oligosaccharides with 4-deoxy-6-O-methyl-alpha-D-galact-4-enuronosyl groups at their non-reducing ends.
- Periplasmic pectate lyase (EC 4.2.2.2), 2 proteins: Eliminative cleavage of (1->4)-alpha-D-galacturonan to give oligosaccharides with 4-deoxy-alpha-D-galact-4-enuronosyl groups at their non-reducing ends.
- Probable pectate lyase 18 (EC 4.2.2.2), 2 proteins: Eliminative cleavage of (1->4)-alpha-D-galacturonan to give oligosaccharides with 4-deoxy-alpha-D-galact-4-enuronosyl groups at their non-reducing ends.
- Pectate lyase B (EC 4.2.2.2), 2 proteins: Eliminative cleavage of (1->4)-alpha-D-galacturonan to give oligosaccharides with 4-deoxy-alpha-D-galact-4-enuronosyl groups at their non-reducing ends.
- Probable pectate lyase 3 (EC 4.2.2.2), 1 protein: Eliminative cleavage of (1->4)-alpha-D-galacturonan to give oligosaccharides with 4-deoxy-alpha-D-galact-4-enuronosyl groups at their non-reducing ends.
- Probable pectate lyase 1 (EC 4.2.2.2), 1 protein: Eliminative cleavage of (1->4)-alpha-D-galacturonan to give oligosaccharides with 4-deoxy-alpha-D-galact-4-enuronosyl groups at their non-reducing ends.
- Putative pectate lyase 2 (EC 4.2.2.2), 1 protein: Eliminative cleavage of (1->4)-alpha-D-galacturonan to give oligosaccharides with 4-deoxy-alpha-D-galact-4-enuronosyl groups at their non-reducing ends.
- Probable pectate lyase 4 (EC 4.2.2.2), 1 protein: Eliminative cleavage of (1->4)-alpha-D-galacturonan to give oligosaccharides with 4-deoxy-alpha-D-galact-4-enuronosyl groups at their non-reducing ends.
- Probable pectate lyase 5 (EC 4.2.2.2), 1 protein: Eliminative cleavage of (1->4)-alpha-D-galacturonan to give oligosaccharides with 4-deoxy-alpha-D-galact-4-enuronosyl groups at their non-reducing ends.
- Probable pectate lyase 6 (EC 4.2.2.2), 1 protein: Eliminative cleavage of (1->4)-alpha-D-galacturonan to give oligosaccharides with 4-deoxy-alpha-D-galact-4-enuronosyl groups at their non-reducing ends.
- Probable pectate lyase 7 (EC 4.2.2.2), 1 protein: Eliminative cleavage of (1->4)-alpha-D-galacturonan to give oligosaccharides with 4-deoxy-alpha-D-galact-4-enuronosyl groups at their non-reducing ends.
- Probable pectate lyase 8 (EC 4.2.2.2), 1 protein: Eliminative cleavage of (1->4)-alpha-D-galacturonan to give oligosaccharides with 4-deoxy-alpha-D-galact-4-enuronosyl groups at their non-reducing ends.
- Probable pectate lyase 9 (EC 4.2.2.2), 1 protein: Eliminative cleavage of (1->4)-alpha-D-galacturonan to give oligosaccharides with 4-deoxy-alpha-D-galact-4-enuronosyl groups at their non-reducing ends.
- Probable pectate lyase 10 (EC 4.2.2.2), 1 protein: Eliminative cleavage of (1->4)-alpha-D-galacturonan to give oligosaccharides with 4-deoxy-alpha-D-galact-4-enuronosyl groups at their non-reducing ends.
- Putative pectate lyase 11 (EC 4.2.2.2), 1 protein: Eliminative cleavage of (1->4)-alpha-D-galacturonan to give oligosaccharides with 4-deoxy-alpha-D-galact-4-enuronosyl groups at their non-reducing ends.
- Probable pectate lyase 12 (EC 4.2.2.2), 1 protein: Eliminative cleavage of (1->4)-alpha-D-galacturonan to give oligosaccharides with 4-deoxy-alpha-D-galact-4-enuronosyl groups at their non-reducing ends.
- Putative pectate lyase 14 (EC 4.2.2.2), 1 protein: Eliminative cleavage of (1->4)-alpha-D-galacturonan to give oligosaccharides with 4-deoxy-alpha-D-galact-4-enuronosyl groups at their non-reducing ends.
- Probable pectate lyase 15 (EC 4.2.2.2), 1 protein: Eliminative cleavage of (1->4)-alpha-D-galacturonan to give oligosaccharides with 4-deoxy-alpha-D-galact-4-enuronosyl groups at their non-reducing ends.
- Probable pectate lyase 16 (EC 4.2.2.2), 1 protein: Eliminative cleavage of (1->4)-alpha-D-galacturonan to give oligosaccharides with 4-deoxy-alpha-D-galact-4-enuronosyl groups at their non-reducing ends.
- Putative pectate lyase 17 (EC 4.2.2.2), 1 protein: Eliminative cleavage of (1->4)-alpha-D-galacturonan to give oligosaccharides with 4-deoxy-alpha-D-galact-4-enuronosyl groups at their non-reducing ends.
- Probable pectate lyase 19 (EC 4.2.2.2), 1 protein: Eliminative cleavage of (1->4)-alpha-D-galacturonan to give oligosaccharides with 4-deoxy-alpha-D-galact-4-enuronosyl groups at their non-reducing ends.
- Probable pectate lyase 20 (EC 4.2.2.2), 1 protein: Eliminative cleavage of (1->4)-alpha-D-galacturonan to give oligosaccharides with 4-deoxy-alpha-D-galact-4-enuronosyl groups at their non-reducing ends.
- Putative pectate lyase 21 (EC 4.2.2.2), 1 protein: Eliminative cleavage of (1->4)-alpha-D-galacturonan to give oligosaccharides with 4-deoxy-alpha-D-galact-4-enuronosyl groups at their non-reducing ends.
- Probable pectate lyase 22 (EC 4.2.2.2), 1 protein: Eliminative cleavage of (1->4)-alpha-D-galacturonan to give oligosaccharides with 4-deoxy-alpha-D-galact-4-enuronosyl groups at their non-reducing ends.
- Probable pectate lyase 13 (EC 4.2.2.2), 1 protein: Eliminative cleavage of (1->4)-alpha-D-galacturonan to give oligosaccharides with 4-deoxy-alpha-D-galact-4-enuronosyl groups at their non-reducing ends.
- Probable pectate lyase P56 (EC 4.2.2.2), 1 protein: Eliminative cleavage of (1->4)-alpha-D-galacturonan to give oligosaccharides with 4-deoxy-alpha-D-galact-4-enuronosyl groups at their non-reducing ends.
- Probable pectate lyase P59 (EC 4.2.2.2), 1 protein: Eliminative cleavage of (1->4)-alpha-D-galacturonan to give oligosaccharides with 4-deoxy-alpha-D-galact-4-enuronosyl groups at their non-reducing ends.
- Pectate lyase 5 (EC 4.2.2.2), 1 protein: Eliminative cleavage of (1->4)-alpha-D-galacturonan to give oligosaccharides with 4-deoxy-alpha-D-galact-4-enuronosyl groups at their non-reducing ends.
- Pectate lyase 4 (EC 4.2.2.2), 1 protein: Eliminative cleavage of (1->4)-alpha-D-galacturonan to give oligosaccharides with 4-deoxy-alpha-D-galact-4-enuronosyl groups at their non-reducing ends.
- Putative pectate lyase X (EC 4.2.2.2), 1 protein: Eliminative cleavage of (1->4)-alpha-D-galacturonan to give oligosaccharides with 4-deoxy-alpha-D-galact-4-enuronosyl groups at their non-reducing ends.
- Pectate lyase C (EC 4.2.2.2), 1 protein: Eliminative cleavage of (1->4)-alpha-D-galacturonan to give oligosaccharides with 4-deoxy-alpha-D-galact-4-enuronosyl groups at their non-reducing ends.
- Pectate lyase D (EC 4.2.2.2), 1 protein: Eliminative cleavage of (1->4)-alpha-D-galacturonan to give oligosaccharides with 4-deoxy-alpha-D-galact-4-enuronosyl groups at their non-reducing ends.
- Pectate lyase A (EC 4.2.2.2, 4.2.2.10), 1 protein: Eliminative cleavage of (1->4)-alpha-D-galacturonan to give oligosaccharides with 4-deoxy-alpha-D-galact-4-enuronosyl groups at their non-reducing ends.; Eliminative cleavage of (1->4)-alpha-D-galacturonan methyl ester to give oligosaccharides with 4-deoxy-6-O-methyl-alpha-D-galact-4-enuronosyl groups at their non-reducing ends.
- Pectate lyase plyB (EC 4.2.2.2), 1 protein: Eliminative cleavage of (1->4)-alpha-D-galacturonan to give oligosaccharides with 4-deoxy-alpha-D-galact-4-enuronosyl groups at their non-reducing ends.
Step 3 of 5:
- Oligogalacturonate lyase (EC 4.2.2.6), 1 protein: 4-(4-deoxy-alpha-D-galact-4-enuronosyl)-D-galacturonate = 2 5-dehydro-4-deoxy-D-glucuronate
- Oligogalacturonide lyase (EC 4.2.2.6), 1 protein: 4-(4-deoxy-alpha-D-galact-4-enuronosyl)-D-galacturonate = 2 5-dehydro-4-deoxy-D-glucuronate
Step 4 of 5:
- 4-deoxy-L-threo-5-hexosulose-uronate ketol-isomerase (EC 5.3.1.17), 86 proteins: 5-dehydro-4-deoxy-D-glucuronate = 3-deoxy-D-glycero-2,5-hexodiulosonate
- 4-deoxy-L-threo-5-hexosulose-uronate ketol-isomerase 1 (EC 5.3.1.17), 3 proteins: 5-dehydro-4-deoxy-D-glucuronate = 3-deoxy-D-glycero-2,5-hexodiulosonate
- 4-deoxy-L-threo-5-hexosulose-uronate ketol-isomerase 2 (EC 5.3.1.17), 3 proteins: 5-dehydro-4-deoxy-D-glucuronate = 3-deoxy-D-glycero-2,5-hexodiulosonate
Step 5 of 5:
- 2-dehydro-3-deoxy-D-gluconate 5-dehydrogenase (EC 1.1.1.127), 2 proteins: 2-dehydro-3-deoxy-D-gluconate + NAD(+) = 3-deoxy-D-glycero-2,5-hexodiulosonate + NADH + H(+)

Pathway: pectin degradation (glycan metabolism).
